Meclofenamic Acid
Canis lupus familiaris, Comparative Toxicogenomics Database, MeSH D008469

Effects on cell and tissue processes:
- Meclofenamic Acid results in increased regulation of blood pressure, in Cardiovascular System (PMID 451350)
